phosphatidylcholine biosynthesis VI

Organisms with evidence: Sinorhizobium meliloti 1021
Source: MetaCyc

Reactions in order:
1. choline + a CDP-diacylglycerol => a phosphatidylcholine + CMP + H+ (EC 2.7.8.24; 2.7.8.24-RXN)
   enzyme: phosphatidylcholine synthase [Sinorhizobium meliloti], encoded by pcs (R01672)

Genes (1): pcs

Identifier: PWY-6826
Synonyms: PCS pathway
Pathway class: Phosphatidylcholine Biosynthesis
Linked pathways: a CDP-diacylglycerol -> CDP-diacylglycerol biosynthesis II -> CDP-diacylglycerol biosynthesis I
Expected taxonomic range: Bacteria
